MNXR106895: amino-acid racemase

Reaction: an L-alpha-amino acid (MNXM381) = a D-alpha-amino acid (MNXM774)
Not balanced or not checked.
Compounds:
- an L-alpha-amino acid (MNXM381; chebi:59869), C2H4NO2*, charge 0, SMILES [*][C@H]([NH3+])C(=O)[O-]
- a D-alpha-amino acid (MNXM774; chebi:59871), C2H4NO2*, charge 0, SMILES [*][C@@H]([NH3+])C(=O)[O-]
EC numbers: 5.1.1.10 (amino-acid racemase)

The same reaction in each source database:
- KEGG R01265 (amino-acid racemase): L-Amino acid <=> D-Amino acid
- MetaCyc AMINO-ACID-RACEMASE-RXN: an L-amino acid <=> a D-amino acid
- Rhea 18317: an L-alpha-amino acid = a D-alpha-amino acid
- ModelSEED rxn05955 (amino-acid racemase; L-Amino acid racemase; R01265): L-Amino acid = D-Amino acid
